Reactions with no subsystem in Corynebacterium striatum (part 6 of 7)
Subsystem of iCstr1116FB23 (BioModels MODEL2304270004), a genome-scale metabolic model of Corynebacterium striatum. It holds 1079 reactions and 422 genes.

757. D Amino acid dehydrogenase  D met
   FAD + H2O + D-Methionine => 2-keto-4-methylthiobutyrate + FADH2 + Ammonium + 2 H+  (default)
   Genes: I6I73_00325

758. L-Methionine S-oxide transport via ABC system
   ATP + H2O + L-Methionine Sulfoxide => ADP + H+ + L-Methionine Sulfoxide + Phosphate  (default)
   Genes: I6I73_05160

759. L-Methionine R-oxide transport via ABC system
   ATP + H2O + L-methionine-R-sulfoxide => ADP + H+ + L-methionine-R-sulfoxide + Phosphate  (default)
   Genes: I6I73_05160

760. L-methionine-R-sulfoxide reductase, EC 1.8.4.14
   L-methionine-R-sulfoxide + Reduced thioredoxin => H2O + L-Methionine + Oxidized thioredoxin  (default)
   Genes: I6I73_07905 or I6I73_08535 or I6I73_00560 or (I6I73_07905 and I6I73_08665) or (I6I73_08535 and I6I73_08665)
   KEGG R07608; MetaNetX MNXR138594

761. Thioredoxin reductase (NADPH), EC 1.6.4.5, 1.8.1.9
   H+ + NADPH + Oxidized thioredoxin => NADP+ + Reduced thioredoxin  (default)
   Genes: I6I73_07905 or I6I73_07910 or I6I73_08535
   KEGG R02016; MetaNetX MNXR104766

762. Adenosine 5'-phosphosulfate reductase;, EC 1.8.4.10
   Adenosine 5'-phosphosulfate + Reduced thioredoxin => AMP + 2 H+ + Sulfite + Oxidized thioredoxin  (default)
   Genes: I6I73_07905 or I6I73_08535 or I6I73_09050
   KEGG R07176; MetaNetX MNXR95901

763. Hydrogen peroxide reductase (thioredoxin), EC 1.11.1.15, 1.11.1.16
   Hydrogen peroxide + Reduced thioredoxin => 2 H2O + Oxidized thioredoxin  (default)
   Genes: I6I73_07905 or I6I73_08535 or I6I73_10200 or I6I73_00220 or (I6I73_07905 and I6I73_10200) or (I6I73_07905 and I6I73_00220)
   MetaNetX MNXR104815

764. L-methionine transport via ABC system
   ATP + H2O + L-Methionine => ADP + H+ + L-Methionine + Phosphate  (default)
   Genes: I6I73_00480 or I6I73_00890 or I6I73_05170 or I6I73_00885 or I6I73_05165 or (I6I73_05160 and I6I73_05165) or (I6I73_05170 and I6I73_05165) or (I6I73_05160 and I6I73_05170 and I6I73_05165)
   Rhea 29779, 29780; MetaNetX MNXR101489

765. L-methionine transport via diffusion (extracellular to periplasm)
   L-Methionine (met__L_e) <=> L-Methionine (met__L_p)  (default)
   MetaNetX MNXR101493

766. L-methionine transport via ABC system (periplasm)
   ATP + H2O + L-Methionine => ADP + H+ + L-Methionine + Phosphate  (default)
   Genes: I6I73_00105 or I6I73_05165
   Rhea 29779, 29780; MetaNetX MNXR101489

767. Na+/fumarate symporter
   Fumarate (fum_e) + Sodium (na1_e) => Fumarate (fum_c) + Sodium (na1_c)  (default)
   Genes: I6I73_06925

768. Magnesium transport in/out via permease (no H+)
   Magnesium (mg2_c) <=> Magnesium (mg2_e)  (default)
   Genes: I6I73_01260
   Rhea 29827, 29828; MetaNetX MNXR101507

769. S-methyl-L-methionine transport via diffusion (extracellular to periplasm)
   S-Methyl-L-methionine (mmet_e) <=> S-Methyl-L-methionine (mmet_p)  (default)
   MetaNetX MNXR101659

770. S-methylmethionine permease (periplasm)
   H+ (h_p) + S-Methyl-L-methionine (mmet_p) => H+ (h_c) + S-Methyl-L-methionine (mmet_c)  (default)
   Genes: I6I73_08085
   MetaNetX MNXR101658

771. Homocysteine Methyltransferase, EC 2.1.1.10
   L-Homocysteine + S-Methyl-L-methionine => H+ + 2 L-Methionine  (default)
   Genes: I6I73_04585
   Rhea 26337, 26338; KEGG R11063; MetaNetX MNXR100578

772. Mannitol transport via PEP:Pyr PTS
   D-Mannitol + Phosphoenolpyruvate => D-Mannitol 1-phosphate + Pyruvate  (default)
   Genes: I6I73_00165 and I6I73_00180
   MetaNetX MNXR101677

773. NADH dehydrogenase (ubiquinone-8 )
   H+ + NADH + Ubiquinone-8 => NAD+ + Ubiquinol-8  (default)
   Genes: I6I73_01275
   Rhea 29107, 29108; MetaNetX MNXR101872

774. NADH hydratase
   H2O + NADH => (R)-NADHX  (default)
   Genes: none (spontaneous)

775. NADHX epimerase
   Adenosine 5'-(3-{5-[(2S)-5-carbamoyl-2-hydroxy-3,4-dihydropyridin-1-yl]-5-deoxy-?-D-ribofuranosyl} dihydrogen diphosphate) <=> (R)-NADHX  (default)
   Genes: I6I73_08435

776. NADH peroxidase, EC 1.11.1.1
   Hydrogen peroxide + H+ + NADH => 2 H2O + NAD+  (default)
   Genes: I6I73_00220
   Rhea 18509, 18510; KEGG R00090; MetaNetX MNXR101879

777. NADHX dehydratase
   ADP + Adenosine 5'-(3-{5-[(2S)-5-carbamoyl-2-hydroxy-3,4-dihydropyridin-1-yl]-5-deoxy-?-D-ribofuranosyl} dihydrogen diphosphate) => AMP + H+ + NADH + Phosphate  (default)
   Genes: I6I73_08435

778. NADPH hydratase
   H2O + NADPH => (R)-NADPHX  (default)
   Genes: none (spontaneous)

779. NADPHX epimerase
   (R)-NADPHX <=> (S)-NADPHX  (default)
   Genes: I6I73_08435

780. NADPHX dehydratase
   ADP + (S)-NADPHX => AMP + H+ + NADPH + Phosphate  (default)
   Genes: I6I73_08435

781. NADPH Quinone Reductase (Ubiquinone-8)
   H+ + NADPH + Ubiquinone-8 => NADP+ + Ubiquinol-8  (default)
   Genes: I6I73_01635
   Rhea 29111, 29112; MetaNetX MNXR101891

782. NAabc
   ATP + H2O + Sodium => ADP + H+ + Sodium + Phosphate  (default)
   Genes: I6I73_04575

783. Sodium transport out via ABC system, EC 3.6.3.15, 3.6.3.7
   ATP + H2O + Sodium => ADP + H+ + Sodium + Phosphate  (default)
   Genes: I6I73_04575
   Rhea 14633, 14634; MetaNetX MNXR101802

784. Sodium transport (uniport)
   Sodium (na1_e) => Sodium (na1_c)  (default)
   Genes: I6I73_06810
   Rhea 34963, 34964; MetaNetX MNXR101804

785. Sodium proton antiporter  HNA is 11
   H+ (h_e) + Sodium (na1_c) => H+ (h_c) + Sodium (na1_e)  (default)
   Genes: I6I73_09030 or I6I73_09340 or I6I73_09355 or I6I73_09360 or I6I73_11975
   Rhea 29419, 29420; MetaNetX MNXR101803

786. Sodium proton antiporter (H:NA is 2)
   2 H+ (h_e) + Sodium (na1_c) => 2 H+ (h_c) + Sodium (na1_e)  (default)
   Genes: I6I73_09360 or (I6I73_09340 and I6I73_11975 and I6I73_11980)
   Rhea 29251, 29252; MetaNetX MNXR101915

787. Ammomnium proton dissociation
   H+ + Ammonia <=> Ammonium  (default)
   Genes: none (spontaneous)
   MetaNetX MNXR101948

788. Ammonia reversible transport
   Ammonium (nh4_e) <=> Ammonium (nh4_c)  (default)
   Genes: I6I73_12005
   Rhea 28747, 28748; MetaNetX MNXR101950

789. Ammonia transport via diffusion (extracellular to periplasm)
   Ammonium (nh4_e) <=> Ammonium (nh4_p)  (default)
   Genes: none (spontaneous)
   Rhea 28747, 28748; MetaNetX MNXR101950

790. Ammonia reversible transport (periplasm)
   Ammonium (nh4_p) <=> Ammonium (nh4_c)  (default)
   Genes: none (spontaneous)
   Rhea 28747, 28748; MetaNetX MNXR101950

791. Nickel transport via ABC system, EC 3.6.3.24
   ATP + H2O + Nickel => ADP + H+ + Nickel + Phosphate  (default)
   Genes: I6I73_10495 or I6I73_10915 or I6I73_04000 or (I6I73_10500 and I6I73_10915)
   Rhea 15557, 15558; MetaNetX MNXR101959

792. NMN permease
   NMN (nmn_e) => NMN (nmn_c)  (default)
   Rhea 28482, 28483; MetaNetX MNXR101972

793. Nitronate Monooxygenase
   Ethanolamine + Reduced FMN + O2 => Acetaldehyde + FMN C17H19N4O9P + Nitrite + 4 H+  (default)
   Genes: I6I73_03285

794. Nitrate transport via diffusion (extracellular to periplasm)
   Nitrate (no3_e) <=> Nitrate (no3_p)  (default)
   Rhea 34923, 34924; MetaNetX MNXR101992

795. Nitric oxide transport via diffusion (extracellular to periplasm)
   Nitric oxide (no_e) <=> Nitric oxide (no_p)  (default)
   MetaNetX MNXR101998

796. NO transport (diffusion)
   Nitric oxide (no_p) <=> Nitric oxide (no_c)  (default)
   Genes: none (spontaneous)
   MetaNetX MNXR101998

797. Nitric oxide dioxygenase, EC 1.14.12.17
   NADH + 2 Nitric oxide + 2 O2 => H+ + NAD+ + 2 Nitrate  (default)
   Rhea 19469, 19470; KEGG R05724; MetaNetX MNXR101996

798. Naphthoate synthase, EC 4.1.3.36
   O-Succinylbenzoyl-CoA => CoA + 1,4-Dihydroxy-2-naphthoate  (default)
   Genes: I6I73_08320 or I6I73_05940
   Rhea 15525, 15526; KEGG R04150; MetaNetX MNXR102012

799. 1,4-dihydroxy-2-naphthoate octaprenyltransferase
   1,4-Dihydroxy-2-naphthoate + All-trans-Octaprenyl diphosphate => 2-Demethylmenaquinone 8 + CO2 + 2 H+ + Diphosphate  (default)
   Genes: I6I73_05985
   MetaNetX MNXR97406

800. S-adenosylmethione:2-demthylmenaquinone methyltransferase (menaquinone 8)
   2-Demethylmenaquinone 8 + S-Adenosyl-L-methionine + H+ => S-Adenosyl-L-homocysteine + Menaquinol 8  (default)
   Genes: I6I73_05900
   MetaNetX MNXR95822

801. S-adenosylmethione:2-demethylmenaquinone methyltransferase
   2-Demethylmenaquinone 8 + S-Adenosyl-L-methionine => S-Adenosyl-L-homocysteine + H+ + Menaquinone 8  (default)
   Genes: I6I73_00920 or I6I73_05900
   MetaNetX MNXR95823

802. Nucleoside triphosphate pyrophosphorylase (datp), EC 3.6.1.19, 3.6.1.9
   DATP + H2O => DAMP + H+ + Diphosphate  (default)
   Genes: I6I73_11385 or I6I73_03180
   Rhea 28334, 28335; MetaNetX MNXR97173

803. Nucleoside triphosphate tripolyhydrolase
   GTP + H2O => Guanosine + Inorganic triphosphate  (default)
   Genes: I6I73_11110
   Rhea 30559, 30560; MetaNetX MNXR102058

804. Purine-nucleoside phosphorylase (Guanosine)
   Guanosine + Phosphate => Guanine + Alpha-D-Ribose 1-phosphate  (default)
   Genes: I6I73_11200

805. Adenylate kinase (Inorganic triphosphate), EC 2.7.4.3
   AMP + Inorganic triphosphate <=> ADP + Diphosphate  (default)
   Genes: I6I73_05515
   MetaNetX MNXR95451

806. Inorganic triphosphatase, EC 3.6.1.25
   H2O + Inorganic triphosphate => H+ + Phosphate + Diphosphate  (default)
   Genes: I6I73_06150
   Rhea 14157, 14158; KEGG R00138; MetaNetX MNXR103069

807. Oxygen transport via diffusion (extracellular to periplasm)
   O2 (o2_e) <=> O2 (o2_p)  (default)
   Genes: none (spontaneous)
   MetaNetX MNXR102090

808. O2 transport via diffusion (periplasm)
   O2 (o2_p) <=> O2 (o2_c)  (default)
   Genes: none (spontaneous)
   MetaNetX MNXR102090

809. Octanoate transport via diffusion (extracellular to periplasm)
   Octanoate (n-C8:0) (octa_e) <=> Octanoate (n-C8:0) (octa_p)  (default)
   Rhea 29759, 29760; MetaNetX MNXR99126

810. Fatty-acid-CoA ligase (octanoate transport via vectoral Co-A coupling)
   ATP + CoA + H+ + Octanoate (n-C8:0) => AMP + H+ + Octanoyl-CoA (n-C8:0CoA) + Diphosphate  (default)
   Genes: I6I73_06180 or I6I73_06195
   Rhea 51824, 51825; MetaNetX MNXR99206

811. Fatty-acid-CoA thioesterase (octanoate)
   H2O + Octanoyl-CoA (n-C8:0CoA) => CoA + H+ + Octanoate (n-C8:0)  (default)
   Genes: I6I73_00665
   Rhea 30143, 30144; MetaNetX MNXR99140

812. 2-oxoisovalerate dehydrogenase (acylating; 3-methyl-2-oxopentanoate), EC 1.2.1.25
   (S)-3-Methyl-2-oxopentanoate + CoA + NAD+ => 2-Methylbutanoyl-CoA + CO2 + NADH  (default)
   Rhea 30907, 30908; MetaNetX MNXR102174

813. Acyl CoA dehydrogenase  2 methylbutnoyl CoA, EC 1.3.99.2
   2 2-Methylbutanoyl-CoA + O2 => 2 Trans-2-Methylbut-2-enoyl-CoA + 2 H2O  (default)
   MetaNetX MNXR95309

814. OPET decarboxylase
   5-Carboxy-2-oxohept-3-enedioate + H+ => 2-Hydroxyhepta-2-4-dienedioate + CO2  (default)
   Genes: I6I73_08045
   MetaNetX MNXR142617

815. 2hh24dd hydratase
   2-Hydroxyhepta-2-4-dienedioate + H2O => 4-Hydroxy-2-ketopimelate  (default)
   Genes: I6I73_08065
   MetaNetX MNXR94799

816. 4h2kpi Lyase, EC 4.1.2.52
   4-Hydroxy-2-ketopimelate => Pyruvate + Succinic semialdehyde  (default)
   Genes: I6I73_08070
   Rhea 25788, 25789; KEGG R01645; MetaNetX MNXR95000

817. 2hh24dd hydratase
   2-Hydroxyhepta-2-4-dienedioate + H2O => 2,4-Dihydroxyhept-2-enedioate  (default)
   Genes: I6I73_08065
   MetaNetX MNXR137939

818. 2-hydroxyhepta-2,4-diene-1,7-dioate isomerase
   2-Hydroxyhepta-2-4-dienedioate <=> 2-Oxohept-3-ene-1,7-dioate  (default)
   Genes: I6I73_08045
   MetaNetX MNXR143163

819. 5 carboxy 2 oxohept 3 enedioate decarboxylation
   5-Carboxy-2-oxohept-3-enedioate + H+ => 2-Hydroxyhepta-2-4-dienedioate + CO2  (default)
   Genes: I6I73_08045
   MetaNetX MNXR142617

820. Phenethylacetaldehyde transport via diffusion (extracellular to periplasm)
   Phenylacetaldehyde (pacald_e) <=> Phenylacetaldehyde (pacald_p)  (default)
   MetaNetX MNXR102312

821. Phenylacetaldehyde transport via ABC system  periplasm
   ATP + H2O + Phenylacetaldehyde => ADP + H+ + Phenylacetaldehyde + Phosphate  (default)
   Genes: I6I73_08985

822. Aryl alcohol dehydrogenase
   NADH + Phenylacetaldehyde + H+ <=> NAD+ + Phenylethyl alcohol  (default)
   Genes: I6I73_03205

823. Phenylethylalcohol transport
   Phenylethyl alcohol (pea_c) <=> Phenylethyl alcohol (pea_e)  (default)

824. Ring 1,2-phenylacetyl-CoA epoxidase (NADPH)
   H+ + NADPH + O2 + Phenylacetyl-CoA => H2O + NADP+ + Ring 1,2-epoxyphenylacetyl-CoA  (default)
   Genes: (I6I73_08335 and I6I73_08340 and I6I73_08350 and I6I73_08355) or (I6I73_08335 and I6I73_08340 and I6I73_08345 and I6I73_08350 and I6I73_08355)
   MetaNetX MNXR102314

825. Ring 1,2-epoxyphenylacetyl-CoA isomerase (oxepin-CoA forming)
   Ring 1,2-epoxyphenylacetyl-CoA <=> 2-oxepin-2(3H)-ylideneacetyl-CoA  (default)
   MetaNetX MNXR103993

826. Oxepin-CoA hydrolase/ 3-oxo-5,6-dehydrosuberyl-CoA semialdehyde dehydrogenase (NADP+)
   2-oxepin-2(3H)-ylideneacetyl-CoA + 2 H2O + NADP+ => 3-oxo-5,6-dehydrosuberyl-CoA + 2 H+ + NADPH  (default)
   Genes: I6I73_08275
   Rhea 34875, 34876; MetaNetX MNXR102240

827. 3-oxo-5,6-dehydrosuberyl-CoA thiolase, EC 2.3.1.223
   3-oxo-5,6-dehydrosuberyl-CoA + CoA => 2,3-dehydroadipyl-CoA + Acetyl-CoA  (default)
   Genes: I6I73_08325
   Rhea 34439, 34440; MetaNetX MNXR102241

828. 2,3-dehydroadipyl-CoA hydratase, EC 4.2.1.17
   2,3-dehydroadipyl-CoA + H2O <=> (3S)-3-Hydroxyadipyl-CoA  (default)
   Genes: I6I73_08320 or I6I73_08330
   Rhea 34863, 34864; MetaNetX MNXR97357

829. 3-hydroxyadipyl-CoA dehydrogenase
   (3S)-3-Hydroxyadipyl-CoA => Hydrogen + 3-Oxoadipyl-CoA  (default)
   MetaNetX MNXR100554

830. Phenylacetyl-CoA oxygenase/reductase
   Hydrogen + O2 + Phenylacetyl-CoA => 1,2-Dihydroxy-1,2-dihydrophenylacetyl-CoA  (default)
   Genes: I6I73_08335 and I6I73_08340 and I6I73_08345 and I6I73_08350 and I6I73_08355
   MetaNetX MNXR102613

831. 1,2-Dihydroxy-1,2-dihydrophenylacetyl-CoA Hydratase/Isomerase/Ketothiolase complex
   1,2-Dihydroxy-1,2-dihydrophenylacetyl-CoA + CoA + 2 H2O => (3S)-3-Hydroxyadipyl-CoA + Acetyl-CoA + Hydrogen + H+  (default)
   Genes: I6I73_08275 and I6I73_08325
   MetaNetX MNXR97429

832. Phenylacetyl-CoA thioesterase
   H2O + Phenylacetyl-CoA => CoA + H+ + Phenylacetic acid  (default)
   Genes: I6I73_08360

833. Phenethylamine transport via diffusion (extracellular to periplasm)
   Phenethylamine (peamn_e) <=> Phenethylamine (peamn_p)  (default)
   Rhea 29743, 29744; MetaNetX MNXR102462

834. Phenyl ethylamine transport via ABC system  periplasm
   ATP + H2O + Phenethylamine => ADP + H+ + Phenethylamine + Phosphate  (default)
   Genes: I6I73_08985

835. Heme transport
   Protoheme C34H30FeN4O4 (pheme_e) <=> Protoheme C34H30FeN4O4 (pheme_c)  (default)
   Genes: I6I73_06880 or I6I73_08890
   MetaNetX MNXR102625

836. Heme ton dependend transport system  extracellular to periplasm
   H+ (h_p) + Protoheme C34H30FeN4O4 (pheme_e) => H+ (h_c) + Protoheme C34H30FeN4O4 (pheme_p)  (default)

837. Protoheme transport via ABC system  periplasm to cytosol
   ATP + H2O + Protoheme C34H30FeN4O4 => ADP + H+ + Protoheme C34H30FeN4O4 + Phosphate  (default)
   Genes: I6I73_07270 and I6I73_07280 and I6I73_07275

838. PHEabc
   ATP + H2O + L-Phenylalanine => ADP + H+ + L-Phenylalanine + Phosphate  (default)
   Genes: I6I73_00480 or I6I73_00890 or I6I73_00885

839. Phosphate transport via ABC system, EC 3.6.3.27
   ATP + H2O + Phosphate => ADP + H+ + 2 Phosphate  (default)
   Genes: I6I73_09835 or I6I73_04745 or (I6I73_09820 and I6I73_09830) or (I6I73_09825 and I6I73_09830) or (I6I73_09820 and I6I73_09825 and I6I73_09830)
   Rhea 24440, 24441; MetaNetX MNXR102870

840. Phosphate reversible transport via symport (periplasm)
   H+ (h_p) + Phosphate (pi_p) => H+ (h_c) + Phosphate (pi_c)  (default)
   Rhea 29939, 29940; MetaNetX MNXR102872

841. Pantothenate reversible transport via proton symport
   H+ (h_e) + (R)-Pantothenate (pnto__R_e) => H+ (h_c) + (R)-Pantothenate (pnto__R_c)  (default)
   Genes: I6I73_03810
   MetaNetX MNXR103053

842. Inorganic diphosphatase, EC 3.6.1.1
   H2O + Diphosphate => H+ + 2 Phosphate  (default)
   Genes: I6I73_09445 or I6I73_03180 or I6I73_06150
   Rhea 24576, 24577; KEGG R00004; MetaNetX MNXR100808

843. Propionate transport via diffusion
   Propionate (n-C3:0) (ppa_e) <=> Propionate (n-C3:0) (ppa_p)  (default)
   MetaNetX MNXR103094

844. H+/Propionate symporter (periplasm)
   H+ (h_p) + Propionate (n-C3:0) (ppa_p) => H+ (h_c) + Propionate (n-C3:0) (ppa_c)  (default)
   Genes: I6I73_03810
   MetaNetX MNXR103092

845. Na+/Propionate symporter (periplasm)
   Sodium (na1_p) + Propionate (n-C3:0) (ppa_p) => Sodium (na1_c) + Propionate (n-C3:0) (ppa_c)  (default)
   Genes: I6I73_02570 or I6I73_03810
   MetaNetX MNXR103093

846. Polyphosphate kinase
   ATP + Phosphate => ADP + Diphosphate  (default)
   Genes: I6I73_03275

847. Polyphosphate kinase
   ATP + Diphosphate => ADP + Inorganic triphosphate  (default)
   Genes: I6I73_03275

848. Protoporphyrinogen oxidase (aerobic), EC 1.3.3.4
   1.5 O2 + Protoporphyrinogen IX => 3 H2O + Protoporphyrin  (default)
   Genes: I6I73_02375 or I6I73_06080
   MetaNetX MNXR103128

849. FCLT2
   Iron(II) mycobactin T + Protoporphyrin + 4 H+ => Mycobactin T + Protoheme C34H30FeN4O4  (default)
   Genes: I6I73_01510
   MetaNetX MNXR99472

850. L-Prolinylglycine transport via diffusion (extracellular to periplasm)
   L-Prolinylglycine (progly_e) <=> L-Prolinylglycine (progly_p)  (default)
   MetaNetX MNXR103191

851. L-Prolinylglycine (Pro-Gly) transport via ABC system (periplasm)
   ATP + H2O + L-Prolinylglycine => ADP + H+ + Phosphate + L-Prolinylglycine  (default)
   Genes: (I6I73_06575 and I6I73_10925) or (I6I73_10915 and I6I73_10920) or (I6I73_10915 and I6I73_10920 and I6I73_10925)
   MetaNetX MNXR103190

852. Aminopeptidase (pro-gly)
   H2O + L-Prolinylglycine => Glycine + L-Proline  (default)
   Genes: I6I73_11455
   Rhea 28799, 28800; MetaNetX MNXR95829

853. Tripeptide Opp3 transport
   ATP + H2O + Proline-histidine-glutamine tripeptide => ADP + H+ + Phosphate + Proline-histidine-glutamine tripeptide  (default)

854. Aminopeptidase
   H2O + Proline-histidine-glutamine tripeptide => L-Glutamate + L-Histidine + L-Proline + H+  (default)
   Genes: I6I73_00870

855. L-proline transport via ABC system
   ATP + H2O + L-Proline => ADP + H+ + Phosphate + L-Proline  (default)
   Genes: I6I73_00480 or I6I73_00890 or I6I73_00885 or (I6I73_09150 and I6I73_09155 and I6I73_09160 and I6I73_09165)
   Rhea 29815, 29816; MetaNetX MNXR103210

856. L proline reversible transport via proton symport
   H+ (h_e) + L-Proline (pro__L_e) => H+ (h_c) + L-Proline (pro__L_c)  (default)
   Genes: I6I73_02570
   Rhea 28963, 28964; MetaNetX MNXR103211

857. Na+/Proline-L symporter
   Sodium (na1_e) + L-Proline (pro__L_e) => Sodium (na1_c) + L-Proline (pro__L_c)  (default)
   Genes: I6I73_02570
   Rhea 28967, 28968; MetaNetX MNXR103197

858. L-proline transport via diffusion (extracellular to periplasm)
   L-Proline (pro__L_e) <=> L-Proline (pro__L_p)  (default)
   MetaNetX MNXR103213

859. L-proline transport via ABC system (periplasm)
   ATP + H2O + L-Proline => ADP + H+ + Phosphate + L-Proline  (default)
   Genes: I6I73_00480 or I6I73_00105
   Rhea 29815, 29816; MetaNetX MNXR103210

860. Na+/Proline-L symporter (periplasm)
   Sodium (na1_p) + L-Proline (pro__L_p) => Sodium (na1_c) + L-Proline (pro__L_c)  (default)
   Genes: I6I73_02570
   Rhea 28967, 28968; MetaNetX MNXR103197

861. Putrescine transport via ABC system, EC 3.6.3.31
   ATP + H2O + Putrescine => ADP + H+ + Phosphate + Putrescine  (default)
   Genes: I6I73_00480 or I6I73_06055
   Rhea 29995, 29996; MetaNetX MNXR103338

862. Putrescine transport via diffusion (extracellular to periplasm)
   Putrescine (ptrc_e) <=> Putrescine (ptrc_p)  (default)
   MetaNetX MNXR103339

863. Putrescine transport via ABC system (periplasm), EC 3.6.3.31
   ATP + H2O + Putrescine => ADP + H+ + Phosphate + Putrescine  (default)
   Genes: I6I73_09285 or I6I73_10385
   Rhea 29995, 29996; MetaNetX MNXR103338

864. Putrescine transport in via proton symport
   H+ (h_p) + Putrescine (ptrc_p) => H+ (h_c) + Putrescine (ptrc_c)  (default)
   Genes: I6I73_04355
   Rhea 28891, 28892; MetaNetX MNXR103340

865. Pyruvate transport via diffusion (extracellular to periplasm)
   Pyruvate (pyr_e) <=> Pyruvate (pyr_p)  (default)
   MetaNetX MNXR103384

866. Pyruvate reversible transport via proton symport (periplasm)
   H+ (h_p) + Pyruvate (pyr_p) => H+ (h_c) + Pyruvate (pyr_c)  (default)
   Genes: I6I73_03810
   MetaNetX MNXR103385

867. Pyruvate transport via sodium symport
   Sodium (na1_p) + Pyruvate (pyr_p) => Sodium (na1_c) + Pyruvate (pyr_c)  (default)
   Genes: I6I73_03810
   MetaNetX MNXR103387

868. Raffinose transport in via proton symport
   H+ (h_e) + Raffinose (raffin_e) => H+ (h_c) + Raffinose (raffin_c)  (default)
   MetaNetX MNXR103416

869. Raffinose hydrolyzing enzyme, EC 3.2.1.26
   H2O + Raffinose => D-Fructose + Melibiose  (default)
   Genes: I6I73_05610
   MetaNetX MNXR143330

870. A-galactosidase (melibiose), EC 3.2.1.22
   H2O + Melibiose => D-Galactose + D-Glucose  (default)
   Genes: I6I73_04030
   MetaNetX MNXR138470

871. Melibiose transport in via antiport (periplasm)
   H+ (h_p) + Melibiose (melib_c) => H+ (h_c) + Melibiose (melib_p)  (default)
   Genes: I6I73_04940
   MetaNetX MNXR138588

872. Melibiose transport in via symport (periplasm)
   H+ (h_p) + Melibiose (melib_p) => H+ (h_c) + Melibiose (melib_c)  (default)
   MetaNetX MNXR138587

873. R 3 Hydroxy acid transport diffusion C141  extracellularperiplasm
   3 hydroxy cis myristol 7 en (R_3hcmrs7e_p) <=> 3 hydroxy cis myristol 7 en (R_3hcmrs7e_e)  (default)

874. R 3 Hydroxy acid transport diffusion C141   periplasm
   3 hydroxy cis myristol 7 en (R_3hcmrs7e_p) <=> 3 hydroxy cis myristol 7 en (R_3hcmrs7e_c)  (default)

875. R 3 Hydroxy acid transport diffusion C50  extracellular to periplasm
   3 Hydroxypentanoic acid (R_3hpt_p) <=> 3 Hydroxypentanoic acid (R_3hpt_e)  (default)

876. R 3 Hydroxy acid transport diffusion C50   periplasm
   3 Hydroxypentanoic acid (R_3hpt_p) <=> 3 Hydroxypentanoic acid (R_3hpt_c)  (default)

877. R 3 Hydroxy acid transport diffusion C80  extracellular to periplasm
   3 hydroxyoctanoic acid (R_3hocta_p) <=> 3 hydroxyoctanoic acid (R_3hocta_e)  (default)

878. R hydroxy acyl CoA thioesterase  C141
   (R)-3-hydroxy-cis-myristol-7-eoyl-CoA + H2O => 3 hydroxy cis myristol 7 en + CoA + H+  (default)
   Genes: I6I73_00665

879. R hydroxy acyl CoA thioesterase  C50
   3 Hydroxpypentoyl CoA + H2O => 3 Hydroxypentanoic acid + CoA + H+  (default)
   Genes: I6I73_00665

880. 3R  3 Hydroxyacyl CoANADP oxidoreductase, EC 1.1.1.36
   3-Oxodecanoyl-CoA + H+ + NADPH <=> (R)-Hydroxydecanoyl-CoA + NADP+  (default)
   MetaNetX MNXR104020

881. R hydroxy acyl CoA thioesterase  C100
   (R)-Hydroxydecanoyl-CoA + H2O => 3 hydroxydecanoic acid + CoA + H+  (default)
   Genes: I6I73_00665

882. R 3 Hydroxyacid Acyl CoA Synthetase  C100
   3 hydroxydecanoic acid + ATP + CoA => (R)-Hydroxydecanoyl-CoA + AMP + Diphosphate  (default)

883. 3R  3 Hydroxyacyl CoANADP oxidoreductase, EC 1.1.1.36
   3-Oxohexanoyl-CoA + H+ + NADPH <=> (R)-Hydroxyhexanoyl-CoA + NADP+  (default)
   MetaNetX MNXR104023

884. 3 hydroxyacyl Coa dehydratase   3R  3 hydroxyhexanoyl CoA
   (R)-Hydroxyhexanoyl-CoA <=> H2O + Trans-Hex-2-enoyl-CoA  (default)

885. R hydroxy acyl CoA thioesterase  C60
   (R)-Hydroxyhexanoyl-CoA + H2O => 3 hydroxyhexanoic acid + CoA + H+  (default)
   Genes: I6I73_00665

886. R 3 Hydroxyacid Acyl CoA Synthetase  C60
   3 hydroxyhexanoic acid + ATP + CoA => (R)-Hydroxyhexanoyl-CoA + AMP + Diphosphate  (default)

887. Salmochelin S4 Fe III transport via ton system extracellular
   H+ (h_p) + Salmochelin-S4-Fe-III (salchs4fe_e) => H+ (h_c) + Salmochelin-S4-Fe-III (salchs4fe_p)  (default)
   MetaNetX MNXR104258

888. Salmochelin S4 Fe III transport via ABC system periplasm
   ATP + H2O + Salmochelin-S4-Fe-III => ADP + H+ + Phosphate + Salmochelin-S4-Fe-III  (default)
   Genes: (I6I73_07515 and I6I73_07520 and I6I73_04960) or (I6I73_07515 and I6I73_09090 and I6I73_04960)
   MetaNetX MNXR104256

889. Salmochelin S4 Fe III reduction Fe III unloading
   FADH2 + 2 Salmochelin-S4-Fe-III => FAD + 2 Fe2+ + 2 Salmochelin-S4  (default)
   MetaNetX MNXR104253

890. Salmochelin S4 transport via ABC system periplasm
   ATP + H2O + Salmochelin-S4 => ADP + H+ + Phosphate + Salmochelin-S4  (default)
   Genes: I6I73_07565 or I6I73_01170
   MetaNetX MNXR104260

891. Salmochelin S4 transport secretion periplasm
   H+ (h_p) + Salmochelin-S4 (salchs4_p) => H+ (h_c) + Salmochelin-S4 (salchs4_e)  (default)
   MetaNetX MNXR104261

892. SALCt
   Salicylate (salc_e) <=> Salicylate (salc_c)  (default)

893. SAOR
   Diacetyl + NADH + H+ => S-acetoin + NAD+  (default)
   Genes: I6I73_10625

894. D sorbitol transport in via proton symport
   H+ (h_e) + D-Sorbitol (sbt__D_e) => H+ (h_c) + D-Sorbitol (sbt__D_c)  (default)
   MetaNetX MNXR104291

895. Tripeptide transport
   ATP + H2O + Serine-glutamine-glycine tripeptide => ADP + H+ + Phosphate + Serine-glutamine-glycine tripeptide  (default)
   Genes: I6I73_10620

896. Aminopeptidase
   H2O + Serine-glutamine-glycine tripeptide => L-Glutamate + Glycine + L-Serine + H+  (default)
   Genes: I6I73_00870

897. L-serine transport via ABC system
   ATP + H2O + L-Serine => ADP + H+ + Phosphate + L-Serine  (default)
   Genes: I6I73_00480 or I6I73_00890 or I6I73_00885
   MetaNetX MNXR104351

898. L serine reversible transport via proton symport
   H+ (h_e) + L-Serine (ser__L_e) => H+ (h_c) + L-Serine (ser__L_c)  (default)
   Genes: I6I73_04460
   Rhea 28887, 28888; MetaNetX MNXR104352

899. S-2-hydroxyglutarate oxidase
   (S)-2-Hydroxyglutarate + O2 => 2-Oxoglutarate + Hydrogen peroxide  (default)

900. SKMt2
   H+ (h_e) + Shikimate (skm_e) => H+ (h_c) + Shikimate (skm_c)  (default)
   Genes: I6I73_08040
   Rhea 28971, 28972; MetaNetX MNXR104393

901. Shikimate transport via diffusion (extracellular to periplasm)
   Shikimate (skm_e) <=> Shikimate (skm_p)  (default)
   MetaNetX MNXR104394

902. Shikimate transport in via proton symport (periplasm)
   H+ (h_p) + Shikimate (skm_p) => H+ (h_c) + Shikimate (skm_c)  (default)
   Genes: I6I73_08375
   Rhea 28971, 28972; MetaNetX MNXR104393

903. Staphyloferrin B Mediated Iron Acquisition
   Fe2+ + Staphyloferrin B <=> Iron bound extracellular staphyloferrin B  (default)
   Genes: I6I73_07535 and I6I73_04960

904. Sulfite transport via diffusion (extracellular to periplasm)
   Sulfite (so3_e) <=> Sulfite (so3_p)  (default)
   MetaNetX MNXR104460

905. Sulfite transport via ABC system (periplasm)
   ATP + H2O + Sulfite => ADP + H+ + Phosphate + Sulfite  (default)
   Genes: I6I73_08425
   MetaNetX MNXR104458

906. Sulfate transport in via proton symport
   H+ (h_e) + Sulfate (so4_e) => H+ (h_c) + Sulfate (so4_c)  (default)
   Genes: I6I73_07235
   Rhea 28574, 28575; MetaNetX MNXR104466

907. Spermidine transport via ABC system, EC 3.6.3.31
   ATP + H2O + Spermidine => ADP + H+ + Phosphate + Spermidine  (default)
   Genes: I6I73_06055
   Rhea 29999; MetaNetX MNXR104494

908. Spermidine transport out via proton antiport (periplasm)
   H+ (h_p) + Spermidine (spmd_c) => H+ (h_c) + Spermidine (spmd_p)  (default)
   Genes: I6I73_06045
   Rhea 28735, 28736; MetaNetX MNXR104497

909. Spermidine transport via diffusion (extracellular to periplasm)
   Spermidine (spmd_e) <=> Spermidine (spmd_p)  (default)
   Rhea 35039, 35040; MetaNetX MNXR104495

910. Succinate transport via proton symport
   H+ (h_e) + Succinate (succ_e) => H+ (h_c) + Succinate (succ_c)  (default)
   Genes: I6I73_02295
   MetaNetX MNXR104622

911. Sucrose transport in via proton symport
   H+ (h_e) + Sucrose (sucr_e) => H+ (h_c) + Sucrose (sucr_c)  (default)
   MetaNetX MNXR104640

912. Sucrose hydrolyzing enzyme, EC 2.4.1.10, 2.4.1.4, 2.4.1.9, 3.2.1.10, 3.2.1.20, 3.2.1.26, 3.2.1.48
   H2O + Sucrose => D-Fructose + D-Glucose  (default)
   Genes: I6I73_05610
   KEGG R00801, R06087; MetaNetX MNXR104638

913. Sucrose transport via PEP:Pyr PTS
   Phosphoenolpyruvate + Sucrose => Pyruvate + Sucrose 6-phosphate  (default)
   Genes: I6I73_05605 or (I6I73_00165 and I6I73_00180)
   MetaNetX MNXR104643

914. Sulfate transport via ABC system, EC 3.6.3.25
   ATP + H2O + Sulfate => ADP + H+ + Phosphate + Sulfate  (default)
   Genes: I6I73_08425
   Rhea 10192; MetaNetX MNXR104655

915. Sulfur diffusion
   Sulfur (s_e) <=> Sulfur (s_c)  (default)
   Genes: none (spontaneous)
   MetaNetX MNXR104658, MNXR138845

916. DTBTST
   2 S-Adenosyl-L-methionine + Dethiobiotin + Sulfur => Biotin + 2 5'-Deoxyadenosine + 2 L-Methionine  (default)
   Genes: I6I73_07305

917. Triacylglycerol lipase  extracellular hexadecanoate
   H2O + Triacylglycerol hexadecanoate => 1,2-Diacyl-sn-glycerol (dihexadecanoyl, n-C16:0) + H+ + Hexadecanoate (n-C16:0)  (default)
   Genes: I6I73_07260

918. Diacyl sn glycerol lipase  extracellular hexadecanoate
   1,2-Diacyl-sn-glycerol (dihexadecanoyl, n-C16:0) + H2O => 1 Acyl sn glycerol hexadecanoate + H+ + Hexadecanoate (n-C16:0)  (default)
   Genes: I6I73_07260